Automatic matches of the figure's words to Homo sapiens gene names (unchecked): RHOA, DCC, MSC

Caption: The involvement of NETRIN1/DCC signaling pathway in different skeletal diseases. a NETRIN1 secreted by osteoclasts bind to its receptor, deleted in colorectal cancer (DCC), to induce sensory nerve axonal growth. NETRIN1 binding to DCC triggers cytoskeletal reorganization in the nerve axon via a number of intracellular signaling cascades. b Sclerotic and porous endplates are common pathological changes in LBP patients. Elevated NETRIN1 secretion by osteoclasts induces sensory innervation to the porous endplates. c In the pathological conditions of Ankylosing Spondylitis, active TGF-β levels are elevated due to excessive secretion by immune cells and osteoclasts bone resorption. A high-level of TGF-β recruits mesenchymal stromal cells (MSCs) resulting in vessels formation and osteoblasts differentiation. In the meantime, NETRIN1 secreted by osteoclasts may also contributes to sensory innervation and bone pain. d Increased aberrant subchondral bone remodeling occurs during OA progression. Elevated osteoclast activity and osteoclast-derived NETRIN1 induces sensory innervation to the subchondral bone and OA pain. e Increased osteoclast activity and bone disruption is a typical phenotype of skeletal autoimmune diseases. Inflammatory cytokines released by the immune cells promote osteoclastogenesis and osteoclast maturation. NETRIN1 released by osteoclasts induces sensory innervation to the afflicted joint
Paper: Mechanisms of bone pain: Progress in research from bench to bedside. Gehua Zhen, et al. Bone Res. 2022;10:44. PMC9170780, F4
Pathway figure: Bone pain: Progress in research from bench to bedside
